Organism: Rattus norvegicus
Source: CORUM
Purification: coimmunoprecipitation
Reference: PMID 17145751

Subunits (2):
- Glrb (glycine receptor, beta): Glycine receptor subunit beta
- Glra1 (glycine receptor, alpha 1): Glycine receptor subunit alpha-1

Complex: Glra1-Glrb complex
Synonyms: Glycine receptor (Glra1, Glrb)
Functions: extracellular-glycine-gated chloride channel activity
